E3 ubiquitin ligase: NEURL1 (neuralized E3 ubiquitin protein ligase 1)
Species: Homo sapiens
Database: UbiBrowser, known E3 ligase substrates
Description: E3 family: RING

Substrates (1):
- PDE9A (phosphodiesterase 9A): Using a yeast two-hybrid screen, we have identified a cGMP-hydrolysing phosphodiesterase, PDE9A, as a novel interactor and substrate of Neuralized E3 ubiquitin protein ligase 1 (NEURL1); PMID 31068605
